Variant: CYCS mutation
KEGG variant 54205v1, Homo sapiens
Type: Gain of function
Gene: CYCS  cytochrome c, somatic

[Variations]
- mutations; OmimVar: 123970

[Networks]
- Apoptosis (nt06524)

[Diseases]
- Thrombocytopenia (THC) (H00978)

[References]
- Fellner M et al. Altered structure and dynamics of pathogenic cytochrome c variants correlate with increased apoptotic activity. Biochem J 478:669-684 (2021) doi:10.1042/BCJ20200793
- De Rocco D et al. Mutations of cytochrome c identified in patients with thrombocytopenia THC4 affect both apoptosis and cellular bioenergetics. Biochim Biophys Acta 1842:269-74 (2014) doi:10.1016/j.bbadis.2013.12.002
